Organism: Homo sapiens
Source: PhosphoSitePlus regulatory sites

Modified sites with a known effect (1):
- S83 phosphorylation: FRAVHLHsGEELVCK | domain Pkinase | function: protein degradation; intracellular localization | process: carcinogenesis, inhibited | PMID 24089522

Protein: TRIB2 (tribbles pseudokinase 2)
Protein type: KINASE; Kinase, protein; Protein kinase, CAMK; Protein kinase, Ser/Thr (non-receptor)
UniProt: Q92519
